Adenosylcobalamin biosynthesis in Tolumonas auensis (strain DSM 9187 / NBRC 110442 / TA 4)

Class: Cofactor biosynthesis

Sub-pathway: precorrin-2 from uroporphyrinogen III
Step 1 of 1: Siroheme synthase, gene cysG (Tola_2546), UniProt C4LAG5, EC 2.1.1.107, 1.3.1.76, 4.99.1.4
  uroporphyrinogen III + 2 S-adenosyl-L-methionine = precorrin-2 + 2 S-adenosyl-L-homocysteine + H(+) [RHEA:32459]
  precorrin-2 + NAD(+) = sirohydrochlorin + NADH + 2 H(+) [RHEA:15613]
  siroheme + 2 H(+) = sirohydrochlorin + Fe(2+) [RHEA:24360]
  Function: Multifunctional enzyme that catalyzes the SAM-dependent methylations of uroporphyrinogen III at position C-2 and C-7 to form precorrin-2 via precorrin-1. Then it catalyzes the NAD-dependent ring dehydrogenation of precorrin-2 to yield sirohydrochlorin. Finally, it catalyzes the ferrochelation of sirohydrochlorin to yield siroheme.
  Evidence for the pathway: by sequence model

Sub-pathway: sirohydrochlorin from precorrin-2
Step 1 of 1: Siroheme synthase, gene cysG (Tola_2546), UniProt C4LAG5, EC 2.1.1.107, 1.3.1.76, 4.99.1.4
  uroporphyrinogen III + 2 S-adenosyl-L-methionine = precorrin-2 + 2 S-adenosyl-L-homocysteine + H(+) [RHEA:32459]
  precorrin-2 + NAD(+) = sirohydrochlorin + NADH + 2 H(+) [RHEA:15613]
  siroheme + 2 H(+) = sirohydrochlorin + Fe(2+) [RHEA:24360]
  Evidence for the pathway: by sequence model

Sub-pathway: cob(II)yrinate a,c-diamide from sirohydrochlorin (anaerobic route)
Step 6 of 10: Cobalt-precorrin-5B C(1)-methyltransferase, gene cbiD (Tola_1678), UniProt C4LFC1, EC 2.1.1.195
  Co-precorrin-5B + S-adenosyl-L-methionine = Co-precorrin-6A + S-adenosyl-L-homocysteine [RHEA:26285]
  Evidence for the pathway: by sequence model
